Thermodynamics of the reactions of chorismate lyase (EC 4.1.3.-), NIST TECRDB

chorismate(aq) = 4-hydroxybenzoate(aq) + pyruvate(aq)
  Tewari Y.B.; Chen J.; Holden M.J.; Houk K.N.; Goldberg R.N.; J. Phys. Chem. B; 102 8634 (1998). Method: calorimetry. Buffer: phosphate.
  - ΔH -144.1 kJ/mol, T 298.15 K, pH 6.98